Cell type: Pericycle, lateral root primordium
Species: Arabidopsis thaliana
Database: GreenCells
Tissue: lateral root primordium

Markers from single-cell data (lncRNA) (1):
- AT3G06355 (ncRNA)
